MNXR171135: reaction in the MetaNetX namespace

Reaction: 2 monodehydro-L-ascorbate radical + N-dodecanoyl-(2S)-hydroxyglycine + H2O = N-dodecanoylglycine + 2 L-ascorbate + O2
Mass and charge balanced.
Compounds:
- monodehydro-L-ascorbate radical (MNXM1106976; chebi:59513), C6H6O6, charge -1, SMILES [O]C1=C([O-])C(=O)O[C@@H]1[C@@H](O)CO
- N-dodecanoyl-(2S)-hydroxyglycine (MNXM746800; chebi:142693), C14H26NO4, charge -1, SMILES CCCCCCCCCCCC(=O)N[C@@H](O)C(=O)[O-]
- H2O (WATER; mnx:WATER), H2O, charge 0, SMILES [H]O[H]
- N-dodecanoylglycine (MNXM63826; chebi:142678), C14H26NO3, charge -1, SMILES CCCCCCCCCCCC(=O)NCC(=O)[O-]
- L-ascorbate (MNXM727871; chebi:38290), C6H7O6, charge -1, SMILES O=C1O[C@H]([C@@H](O)CO)C([O-])=C1O
- O2 (MNXM735438; chebi:15379), O2, charge 0, SMILES O=O

The same reaction in each source database:
- Rhea 58540: N-dodecanoylglycine + 2 L-ascorbate + O2 = N-dodecanoyl-(2S)-hydroxyglycine + 2 monodehydro-L-ascorbate radical + H2O
